Cephaloridine
Oryctolagus cuniculus, Comparative Toxicogenomics Database, MeSH D002509

Effects on cell and tissue processes:
- Cephaloridine results in increased membrane lipid catabolic process, in Kidney Cortex, Cells (PMID 6845359)
- [Cephaloridine results in increased membrane lipid catabolic process] which results in increased abundance of Glutathione Disulfide, in Kidney Cortex, Cells (PMID 6845359)
